L-leucine biosynthesis in Nautilia profundicola (strain ATCC BAA-1463 / DSM 18972 / AmH)

Class: Amino-acid biosynthesis

Sub-pathway: L-leucine from 3-methyl-2-oxobutanoate
Step 2 of 4: 3-isopropylmalate dehydratase large subunit, gene leuC (NAMH_1751), UniProt B9L6Y8, EC 4.2.1.33
  (2R,3S)-3-isopropylmalate = (2S)-2-isopropylmalate [RHEA:32287]
  Cofactors: [4Fe-4S] cluster
  Function: Catalyzes the isomerization between 2-isopropylmalate and 3-isopropylmalate, via the formation of 2-isopropylmaleate.
  Evidence for the pathway: by sequence model
Step 2 of 4: 3-isopropylmalate dehydratase small subunit, gene leuD (NAMH_1247), UniProt B9L5K2, EC 4.2.1.33
  (2R,3S)-3-isopropylmalate = (2S)-2-isopropylmalate [RHEA:32287]
  Function: Catalyzes the isomerization between 2-isopropylmalate and 3-isopropylmalate, via the formation of 2-isopropylmaleate.
  Evidence for the pathway: by sequence model
